Pathway: AMP biosynthesis via salvage pathway
Organism: Neisseria lactamica

Class: Purine metabolism

Sub-pathway: AMP from ADP
Step 1 of 1: Adenylate kinase, gene adk, UniProt Q59615, EC 2.7.4.3
  AMP + ATP = 2 ADP [RHEA:12973]
  Location: Cytoplasm
  Evidence for the pathway: by sequence model
